An enzyme

Reaction
  UDP-N-acetyl-alpha-D-glucosamine + beta-D-GlcNAc-(1->3)-beta-D-Gal-(1->4)-beta-D-GlcNAc-R = UDP + beta-D-GlcNAc-(1->3)-[beta-D-GlcNAc-(1->6)]-beta-D-Gal-(1->4)-beta-D-GlcNAc-R

Reactions in KEGG
  UDP-N-acetyl-alpha-D-glucosamine + G00399 <=> UDP + G00628 (R12944)

Substrates
  UDP-N-acetyl-alpha-D-glucosamine; beta-D-GlcNAc-(1->3)-beta-D-Gal-(1->4)-beta-D-GlcNAc-R

Products
  UDP; beta-D-GlcNAc-(1->3)-[beta-D-GlcNAc-(1->6)]-beta-D-Gal-(1->4)-beta-D-GlcNAc-R

This enzyme is GlcNAc-beta-1,3-Gal beta-1,6-N-acetylglucosaminyltransferase (distally acting).
EC 2.4.1.386
Class: Transferases > Glycosyltransferases > Hexosyltransferases
Systematic name: UDP-N-acetyl-alpha-D-glucosamine:N-acetyl-beta-D-glucosaminyl-(1->3)-beta-D-galactosyl-(1->4)-N-acetyl-beta-D-glucosaminide 6-beta-N-acetylglucosaminyltransferase (configuration-inverting)
Also called: UDP-GlcNAc:GlcNAcbeta1-3Gal(-R) beta1-6(GlcNAc to Gal) N-acetylglucosaminyltransferase; dIGnT; C2GnT2 (misleading)

Comment
  Involved in the production of milk oligosaccharides in the lacto-N-triose (LNT) series. Cf. EC 2.4.1.150 (N-acetyllactosaminide beta-1,6-N-acetylglucosaminyltransferase; cIGnT) and EC 2.4.1.148 (acetylgalactosaminyl-O-glycosyl-glycoprotein beta-1,6-N-acetylglucosaminyltransferase).

History
  EC 2.4.1.386 created 2021

References
  Piller F et al. Biosynthesis of blood group I antigens. Identification of a UDP-GlcNAc:GlcNAc beta 1-3Gal(-R) beta 1-6(GlcNAc to Gal) N-acetylglucosaminyltransferase in hog gastric mucosa. J Biol Chem 259:13385-90 (1984) PMID:6490658
  Yeh JC et al. Molecular cloning and expression of a novel beta-1, 6-N-acetylglucosaminyltransferase that forms core 2, core 4, and I branches. J Biol Chem 274:3215-21 (1999) PMID:9915862
